MNXR192846: reaction in the MetaNetX namespace

Reaction: xanthine (MNXM174) + a reduced two electron carrier (MNXM36) = hypoxanthine (MNXM732487) + Acceptor (MNXM8975) + H2O (WATER)
Not balanced or not checked.
Compounds:
- xanthine (MNXM174; chebi:17712), C5H4N4O2, charge 0, SMILES O=C1NC(=O)C2=C(NC=N2)N1
- a reduced two electron carrier (MNXM36; metacycM:Donor-H2), H4*, charge 0, SMILES [H][*]([H])([H])[H]
- hypoxanthine (MNXM732487; chebi:17368), C5H4N4O, charge 0, SMILES O=C1NC=NC2=C1NC=N2
- Acceptor (MNXM8975; keggC:C00028)
- H2O (WATER; mnx:WATER), H2O, charge 0, SMILES [H]O[H]
EC numbers: 1.17.99.M4

The same reaction in each source database:
- MetaCyc RXN-21065: hypoxanthine + an oxidized electron carrier + H2O => xanthine + a reduced two electron carrier
